tRNA sulfurtransferase (thiI, PA5118); also called Sulfur carrier protein ThiS sulfurtransferase, Thiamine biosynthesis protein thiI, tRNA 4-thiouridine synthase

Organism: Pseudomonas aeruginosa PAO1
Location: Cytoplasm
General function: Involved in RNA binding
Specific function: Catalyzes the ATP-dependent transfer of a sulfur to tRNA to produce 4-thiouridine in position 8 of tRNAs, which functions as a near-UV photosensor. Also catalyzes the transfer of sulfur to the sulfur carrier protein ThiS, forming ThiS-thiocarboxylate. This is a step in the synthesis of thiazole, in the thiamine biosynthesis pathway. The sulfur is donated as persulfide by iscS

Reactions
[Enzyme]-S-sulfanylcysteine + C15813 <=> C15814
L-Cysteine + 'Activated' tRNA <=> L-Serine + tRNA containing a thionucleotide
L-Cysteine + 'activated' tRNA => L-Serine + tRNA containing a thionucleotide
[IscS]-SSH + [ThiS]-COAMP => [IscS]-SH + [ThiS]-COSH + Adenosine monophosphate

Metabolites
1-Deoxy-D-xylulose 5-phosphate; 4-Methyl-5-(2-phosphoethyl)-thiazole; Adenosine monophosphate; Adenosine triphosphate; Carbon dioxide; Dehydroglycine; Hydrogen ion; L-Cysteine; L-Serine; NADP; NADPH; Pyrophosphate; Water

Gene Ontology
Component: cell part; cytoplasm; intracellular part
Function: binding; nucleic acid binding; RNA binding
Process: cellular aromatic compound metabolic process; cellular metabolic process; metabolic process; thiamin and derivative metabolic process; thiamin biosynthetic process; thiamin metabolic process